lysomustine
Homo sapiens, Comparative Toxicogenomics Database, MeSH C552857

Interactions in context:
- MGMT protein mutant form results in decreased susceptibility to lysomustine (PMID 20450874)
